Lysophosphatidic Acid LPA2 Signalling
Source: PathBank, through Pathway Commons. Organism: Homo sapiens.
Genes (11): ADCY1, ADCY10, GNB1, GNG2, ITPR1, LPAR2, PLCB1, PRKAR1A, PRKAR1B, PRKAR2A, PRKAR2B
Small molecules (7): 1,2-diacyl-sn-glycerol; 1-acyl-sn-glycerol 3-phosphate; 1-phosphatidyl-1D-myo-inositol 4,5-bisphosphate; 1D-myo-inositol 1,4,5-trisphosphate; 3',5'-cyclic AMP; ATP; calcium(2+)
The pairs below are inferred automatically from reactions and complexes. Any citations are for those, not for the pair itself.

Relations between its molecules:
1-acyl-sn-glycerol 3-phosphate affects LPAR2.
Each of ADCY1, ADCY10 changes the state of PRKAR1A, PRKAR1B, PRKAR2A, PRKAR2B [PMID 1677768, 2001286, 2114169, 3104109, 6328915, 7589461 and 23 more].
ATP is consumed under control of ADCY1, ADCY10 [PMID 7814360, 12834807, 14734786].
1-phosphatidyl-1D-myo-inositol 4,5-bisphosphate is consumed under control of PLCB1 [PMID 11672421, 11752597, 15219998, 15343367, 17376402].
ATP is used to produce 3',5'-cyclic AMP [PMID 6285339, 7814360, 12724328, 12834807, 14734786, 15521361].
1-phosphatidyl-1D-myo-inositol 4,5-bisphosphate is used to produce 1D-myo-inositol 1,4,5-trisphosphate [PMID 7486687, 10579907, 11399424, 11672421, 11752597, 13678960 and 5 more]; 1,2-diacyl-sn-glycerol.
Each of ADCY1, ADCY10 controls production of 3',5'-cyclic AMP [PMID 7814360, 12834807, 14734786].
PLCB1 controls production of 1D-myo-inositol 1,4,5-trisphosphate [PMID 1319997, 1328213, 1708307, 2558572, 3144974, 7683662 and 35 more]; 1,2-diacyl-sn-glycerol [PMID 1333955, 1374290, 1376928, 1599430, 1644792, 1705565 and 20 more].
ITPR1 controls transport of the chemical calcium(2+) [PMID 1693919, 11413485, 12471263, 15545263, 16920709, 17429043 and 5 more].
Found in complexes with one another: GNB1, GNG2, LPAR2 [PMID 7972043, 9238069, 10518015, 15782186, 16099817, 16221676 and 2 more].